PRKACG (protein kinase, cAMP-dependent, catalytic, gamma)
Signalling relations curated in SPIKE. Organism: Homo sapiens.

- Member of: PKA catalytic subunit [cytosol] (family)
- Downstream: PRKACG activates (+) KCNQ4 by phosphorylation [Chambard 2005, PMID 15660259]